An enzyme

Reaction:
carminate + O2 = 3'-dehydrocarminate + H2O2

Reactions in KEGG:
Carminate + Oxygen <=> 3'-Dehydrocarminate + Hydrogen peroxide (R13033)

Substrates:
carminate; O2

Products:
3'-dehydrocarminate; H2O2

Name of this enzyme: C-glycoside oxidase
EC 1.1.3.50
Class: Oxidoreductases > Acting on the CH-OH group of donors > With oxygen as acceptor
Systematic name: carminate:oxygen 3'-oxidoreductase (H2O2-forming)
Also called: carA (gene name)

Comment:
A flavoprotein (FAD). This bacterial enzyme participates in degradation of certain C-glucosides by catalysing the oxidation of the hydroxyl group at position 3 of the glycose moiety. The enzyme was found active with assorted C-glycosides, such as carminate, mangiferin, and C6-glycosylated flavonoids, but not with D-glucose or C8-glycosylated flavonoids.

Orthologs:
C-glycoside oxidase (carA, K26081)

History:
EC 1.1.3.50 created 2022

References:
Kumano T et al. FAD-dependent C-glycoside-metabolizing enzymes in microorganisms: Screening, characterization, and crystal structure analysis. Proc Natl Acad Sci U S A 118:e2106580118 (2021) PMID:34583991
